Category: Spliceosomal P complex
Organism: Homo sapiens
Source: HGNC, mainclass

Members (47):
- AQR, BUD13, BUD31, C9orf78, CACTIN, CCDC12, CDC40, CDK10, CRNKL1, CWC22, CWC27, DDX41, DHX16, DHX8, EFTUD2, EIF4A3, ESS2, FAM32A, FAM50A, GPKOW, HNRNPC, HSPA8, ISY1, LENG1, MAGOH, NOSIP, PPIE, PPIG, PPIL1, PPIL3, PPWD1, PRPF8, RBM22, RBM8A, RNF113A, SDE2, SLU7, SNIP1, SNRNP200, SNRNP40, SNW1, SRRM2, STEEP1, SYF2, WDR83, XAB2, ZNF830